Pathway figure: Canonical Wnt/B‐catenin(WBC) signalling pathway
Paper: Parkinson's disease, aging and adult neurogenesis: Wnt/β‐catenin signalling as the key to unlock the mystery of endogenous brain repair. Bianca Marchetti, et al. Aging Cell. 2020 Mar;19(3):e13101. PMC7059166, F2
Text mining of the figure suggests these Homo sapiens genes: LRP5, LRP6, GSK3B, CAT, APC, LEF1, LGR4, LGR5, LGR6
Text mining of the figure suggests these Mus musculus genes: Dkk1, Lrp5, Lrp6, Gsk3b, Cat, Apc, Lef1, Lgr4, Lgr5, Lgr6

Caption: The canonical Wnt/β‐catenin(WβC) signalling pathway. In WβC pathway, Wnt signal activation is tightly controlled by a dynamic signalling complex, constituted by class Frizzled (Fzd) of the G‐protein‐coupled receptor (GPCRs) superfamily, the LDL receptor‐related protein (LRP) 5/6 coreceptors and Dishevelled (Dvl) and Axin adapters. (a) In the absence of a Wnt ligand, (Wnt‐off) the signalling cascade is inhibited. Cytoplasmic β‐catenin is phosphorylated and degraded via proteasome mediated destruction, which is controlled by the “destruction complex”, consisting of glycogen synthase kinase 3β (GSK3β), casein kinase 1α (CK1α), the scaffold protein AXIN, and the tumor suppressor adenomatous polyposis coli (APC) (Janda et al., ). As a result, the translocation into nucleus is inhibited. Interruption of WβC‐signalling also occurs in the presence of the Dkk' and secreted FZD‐related proteins (sFRPs) families of Wnt‐antagonists, or Wnt inhibitory protein, WIF. (b) Conversely, Wnt ligand binding to Fzd receptors at the surface of target cells (Wnt‐on) triggers a chain of events aimed at disrupting the degradation complex via Dvl phosphorylation. Then β‐catenin is separated from the destruction complex, resulting in its accumulation and stabilization in the cytoplasm (Janda et al., ). Subsequently, β‐catenin is imported into the nucleus where it can interact with the TCF/LEF family of transcription factors and recruit transcriptional co‐activators, p300 and/or CBP (CREB‐binding protein), as well as other components to transcribe a panel of downstream target genes. The amplification of canonical WβC‐signalling can be achieved through the participation of another set of receptors, the leucine‐rich repeat‐containing G‐protein coupled receptors (LGR4, 5, 6) and their ligands, the R‐Spondins (Rspos) and the atypical FZD4/LRP5 agonist, Norrin
